Pathway figure: Endosome Dysregulation in Down Syndrome: A Potential Contributor to Alzheimer Disease Pathology
Paper: Endosome Dysregulation in Down Syndrome: A Potential Contributor to Alzheimer Disease Pathology. Alessia Filippone, et al. Ann Neurol. 2021 Jul;90(1):4-14. PMC8217102, F1
Automatic matches of the figure's words to Mus musculus gene names (unchecked): Ds, Ad, App

Caption: Common cellular changes detected in the central nervous system of Down syndrome (DS)/Alzheimer disease (AD) subjects compared to controls. (A) 1. Endosomal body/multivesicular body (MVB) processing in normal individuals. 2. Uncorrupted lysosome (LYS)‐mediated degradative system. (B) 1. Altered endosome pathway. Individuals with DS/AD manifest changes and impairments in cargo sorting and metabolism from early endosomes (EEs) or late endosome (LEs) to MVBs toward the degradation pathway, resulting in increased number and enlargement of EEs, LEs, and MVB, and increased exosome production and release. 2. Degradative pathway defects. Proteolysis and recycling deficit in DS/AD result from selectively impaired lysosomal degradation of cellular material. APP = amyloid‐β precursor protein. [Color figure can be viewed at www.annalsofneurology.org]
